pald1a (ZFIN:ZDB-GENE-030804-26)
Organism: Danio rerio
Type: Gene Ontology causal activity model

Annotated activities:
- pald1a acts causally upstream of or within angiogenesis [mutant phenotype: PMID 19389629]